CAMK2G
Type: protein
Organism: Homo sapiens
Identifier: Q13555
Protein name: Calcium/calmodulin-dependent protein kinase type II subunit gamma

Targets:
1. CAMK2G up-regulates the activity of AMPA (protein family) by phosphorylation. PMID 12609872
2. CAMK2G up-regulates the activity of ATF1 by phosphorylation at Ser63. PMID 8663317
3. CAMK2G up-regulates the activity of CHAT by phosphorylation at Thr574. PMID 12486117
4. CAMK2G up-regulates the activity of GRIA1 by phosphorylation at Ser849, Ser645. PMID 12609872, PMID 7877986
5. CAMK2G up-regulates MAP3K7 by phosphorylation. PMID 12482967
6. CAMK2G up-regulates the activity of SCN5A by phosphorylation at Ser516, Ser571, Thr594. PMID 33410863
7. CAMK2G up-regulates the activity of SCN8A by phosphorylation at Ser641, Thr642, Ser561. PMID 32611770
8. CAMK2G up-regulates the activity of STAT1 by phosphorylation at Ser727. PMID 11972023
9. CAMK2G up-regulates the activity of TH by phosphorylation at Ser19. PMID 1680128
10. CAMK2G down-regulates the activity of ADCY3 by phosphorylation at Ser1076. PMID 8798667
11. CAMK2G down-regulates the activity of Adenylate_cyclase (protein family) by phosphorylation at Ser1076. PMID 8798667
12. CAMK2G down-regulates the activity of EGFR by phosphorylation at Ser1070, Ser1071. PMID 1309762
13. CAMK2G down-regulates the activity of FBXO43 by phosphorylation. PMID 25546390
14. CAMK2G down-regulates HDAC5 by phosphorylation at Ser498, Ser259. PMID 11114197
15. CAMK2G down-regulates the activity of MYLK by phosphorylation at Ser1760. PMID 2160950
16. CAMK2G down-regulates NCOR2 by phosphorylation at Ser2407. PMID 22888005
17. CAMK2G acts, with unknown effect, on FLNA by phosphorylation at Ser2523. PMID 11290523
18. CAMK2G acts, with unknown effect, on GRIA4 by phosphorylation at Ser862. PMID 10366608
19. CAMK2G acts, with unknown effect, on PEA15 by phosphorylation at Ser116. PMID 9721757
20. CAMK2G acts, with unknown effect, on PLCB3 by phosphorylation at Ser537. PMID 11325525
21. CAMK2G acts, with unknown effect, on RRAD by phosphorylation at Ser273. PMID 9677319
22. CAMK2G acts, with unknown effect, on RYR1 by phosphorylation at Ser2843. PMID 8380342
23. CAMK2G acts, with unknown effect, on SPR by phosphorylation at Ser213. PMID 11825621
24. CAMK2G acts, with unknown effect, on SYN1 by phosphorylation at Ser568, Ser605. PMID 3118371